(2E,9Z)-octadecenoyl-CoA (cpd31963) in ModelSEED biochemistry

formula C39H62N7O17P3S, charge -4, mass 1025.937; SMILES CCCCCCCC/C=C\CCCCC/C=C/C(=O)SCCNC(=O)CCNC(=O)[C@H](O)C(C)(C)COP(=O)([O-])OP(=O)([O-])OC[C@H]1O[C@@H](n2cnc3c(N)ncnc32)[C@H](O)[C@@H]1OP(=O)([O-])[O-]; InChIKey REOYMONHGHULEY-PPSVNWDXSA-J

Synonyms: (2E,9Z)-octadecadienoyl-CoA; (2E,9Z)-octadecadienoyl-coenzyme A(4-); 18:2-delta2,delta9-CoA; 2-trans,9-cis-octadecenoyl-CoA; 3'-phosphonatoadenosine 5'-{3-[(3R)-3-hydroxy-2,2-dimethyl-4-({3-[(2-{[(2E,9Z)-octadeca-2,9-dienoyl]sulfanyl}ethyl)amino]-3-oxopropyl}amino)-4-oxobutyl] diphosphate}

MetaCyc CPD-19172; ChEBI 77553

Formed in:
- (S)-3-hydroxy-(9Z)-octadecenoyl-CoA <=> H2O + (2E,9Z)-octadecenoyl-CoA (rxn40905)
- cis-octadec-9-enoyl-coa + ETF-Oxidized <=> ETF-Reduced + (2E,9Z)-octadecenoyl-CoA (rxn46242)
- H+ + Oleoyl-CoA + oxidized [electron-transfer flavoprotein] <=> Reduced electron-transferring flavoprotein + (2E,9Z)-octadecenoyl-CoA (rxn52439)
Consumed in:
- FADH2 + (2E,9Z)-octadecenoyl-CoA => FAD + Oleoyl-CoA (rxn51267)